Pathway figure: The unique Polarity Phenotype of Hepatocytes
Paper: The unique Polarity Phenotype of Hepatocytes. Anne Müsch. Exp Cell Res. ;328(2):276-283. PMC4254207, F2

Caption: Left cell, Model 1: During biosynthetic targeting, monotopic apical (AP) membrane proteins travel from the TGN to the basolateral (BL) surface. It is unknown whether AP and BL proteins are segregated in this transport leg. Whether BL cargo passes through the Common Recycling Endosome (CRE) from the TGN en route to the BL surface is also unknown. AP polytopic membrane proteins are targeted from the TGN directly to the bile canalicular (BC) membrane or via the Apical Recycling Endosome (ARE). Upon endocytosis from the BL domain, AP cargo is segregated from BL recycling proteins in the CRE that has also been called SubApical Compartment (SAC). From he SAC/CRE AP cargo reaches the BC membrane via the ARE. AREs also mediate the recycling of endocytosed BC proteins after they become diverted in an Apical Early Endosome (AEE)) from the pathway that leads to lysosomal (LYS) degradation. Right cell, Model 2: An alternative model suggests that the SAC is distinct from the CRE and mediates BL-to-AP transcytosis bypassing the ARE. According to this model, the ARE is only utilized for AP protein recycling. The SAC has also been implicated in the lysosomal targeting of the protein Endolyn.
